Reaction: 2 6,7-Dimethyl-8-(1-D-ribityl)lumazine <-> Riboflavin + 4-(1-D-Ribitylamino)-5-amino-2,6-dihydroxypyrimidine (SABIO-RK)

Bacillus subtilis: riboflavin synthase (EC 2.5.1.9), ribH (P11998). Source: Biosynthesis of riboflavin. Studies on the reaction mechanism of 6,7-dimethyl-8-ribityllumazine synthase (PMID 7893702).
  - 6,7-Dimethyl-8-(1-D-ribityl)lumazine => Riboflavin + 4-(1-D-Ribitylamino)-5-amino-2,6-dihydroxypyrimidine; inhibited by Pyrimido(5,4-g)pteridine; rate law Competitive inhibition; pH 7, 37 °C; Ki(Pyrimido(5,4-g)pteridine) 9e-06 M
Escherichia coli: riboflavin synthase (EC 2.5.1.9), ribC (P0AFU8). Source: Riboflavin synthase of Escherichia coli. Effect of single amino acid substitutions on reaction rate and ligand binding properties (PMID 11278450).
  - 6,7-Dimethyl-8-(1-D-ribityl)lumazine => Riboflavin + 4-(1-D-Ribitylamino)-5-amino-2,6-dihydroxypyrimidine; recombinant; pH 6.9, 20 °C; concentration(unknown compound) 8e-06 M, concentration(6,7-Dimethyl-8-(1-D-ribityl)lumazine) 2.5e-05 to 0.00016 M, Vmax 3.5e-07 ± 5.667e-08 mol s^-1 g^-1, kcat 0.008333 s^-1
  - 6,7-Dimethyl-8-(1-D-ribityl)lumazine => Riboflavin + 4-(1-D-Ribitylamino)-5-amino-2,6-dihydroxypyrimidine
  - 6,7-Dimethyl-8-(1-D-ribityl)lumazine => 4-(1-D-Ribitylamino)-5-amino-2,6-dihydroxypyrimidine + Riboflavin